mono-isobutyl phthalate
Homo sapiens, Comparative Toxicogenomics Database, MeSH C575690

Mono-isobutyl phthalate affects the expression of mRNA:
- AHR, CYP19A1, PTGS2 (PMID 28381288)
- DACT3-AS1, DPP10-AS1, HOTTIP (PMID 29385630)
- FITM2, GOLGA8B (PMID 34478338)

Mono-isobutyl phthalate results in increased expression of mRNA:
- CXCL8 (PMID 35584204)

Mono-isobutyl phthalate results in decreased expression of protein:
- IL10 (PMID 35584204)

Mono-isobutyl phthalate results in decreased secretion of protein:
- LEP (PMID 29223775)

Mono-isobutyl phthalate binds to protein:
- NR1I3 (PMID 25938866)

Interactions in context:
- [mono(2-ethyl-5-hydroxyhexyl) phthalate co-treated with mono-(2-ethylhexyl)phthalate co-treated with mono(2-ethyl-5-oxohexyl)phthalate co-treated with 2-ethyl-5-carboxypentyl phthalate co-treated with mono-isobutyl phthalate co-treated with mono-benzyl phthalate co-treated with monobutyl phthalate metabolite co-treated with monoethyl phthalate co-treated with monobutyl phthalate] results in increased expression of ACTB mRNA (PMID 38992643)
- [mono(2-ethyl-5-hydroxyhexyl) phthalate co-treated with mono-isobutyl phthalate co-treated with mono-benzyl phthalate co-treated with methylparaben] results in increased expression of ACTB mRNA (PMID 38992643)
- [monoethyl phthalate co-treated with mono-(2-ethylhexyl)phthalate co-treated with monobutyl phthalate co-treated with mono-isobutyl phthalate co-treated with monoisononylphthalate co-treated with mono-benzyl phthalate] results in increased expression of BAX mRNA (PMID 35861251)
- [monoethyl phthalate co-treated with mono-(2-ethylhexyl)phthalate co-treated with monobutyl phthalate co-treated with mono-isobutyl phthalate co-treated with monoisononylphthalate co-treated with mono-benzyl phthalate] results in increased expression of BCL2 mRNA (PMID 35861251)
- [monoethyl phthalate co-treated with mono-(2-ethylhexyl)phthalate co-treated with monobutyl phthalate co-treated with mono-isobutyl phthalate co-treated with monoisononylphthalate co-treated with mono-benzyl phthalate] affects the expression of CASP3 mRNA (PMID 35861251)
- [monoethyl phthalate co-treated with mono-(2-ethylhexyl)phthalate co-treated with monobutyl phthalate co-treated with mono-isobutyl phthalate co-treated with monoisononylphthalate co-treated with mono-benzyl phthalate] results in increased expression of CASP8 mRNA (PMID 35861251)
- [monoethyl phthalate co-treated with mono-(2-ethylhexyl)phthalate co-treated with monobutyl phthalate co-treated with mono-isobutyl phthalate co-treated with monoisononylphthalate co-treated with mono-benzyl phthalate] results in increased expression of CAT mRNA (PMID 35861251)
- [mono(2-ethyl-5-hydroxyhexyl) phthalate co-treated with mono-(2-ethylhexyl)phthalate co-treated with mono(2-ethyl-5-oxohexyl)phthalate co-treated with 2-ethyl-5-carboxypentyl phthalate co-treated with mono-isobutyl phthalate co-treated with mono-benzyl phthalate co-treated with monoethyl phthalate co-treated with monobutyl phthalate] affects the expression of CCDC163 mRNA (PMID 37160244)
- [monoethyl phthalate co-treated with mono-(2-ethylhexyl)phthalate co-treated with monobutyl phthalate co-treated with mono-isobutyl phthalate co-treated with monoisononylphthalate co-treated with mono-benzyl phthalate] results in decreased expression of CDKN2A mRNA (PMID 35861251)
- [mono(2-ethyl-5-hydroxyhexyl) phthalate co-treated with mono-(2-ethylhexyl)phthalate co-treated with mono(2-ethyl-5-oxohexyl)phthalate co-treated with 2-ethyl-5-carboxypentyl phthalate co-treated with mono-isobutyl phthalate co-treated with mono-benzyl phthalate co-treated with monoethyl phthalate co-treated with monobutyl phthalate] affects the expression of DCAKD mRNA (PMID 37160244)
- [monoethyl phthalate co-treated with mono-(2-ethylhexyl)phthalate co-treated with monobutyl phthalate co-treated with mono-isobutyl phthalate co-treated with monoisononylphthalate co-treated with mono-benzyl phthalate] results in increased expression of DICER1 mRNA (PMID 35861251)
- [monoethyl phthalate co-treated with mono-(2-ethylhexyl)phthalate co-treated with monobutyl phthalate co-treated with mono-isobutyl phthalate co-treated with monoisononylphthalate co-treated with mono-benzyl phthalate] affects the expression of DNMT1 mRNA (PMID 35861251)
- [monoethyl phthalate co-treated with mono-(2-ethylhexyl)phthalate co-treated with monobutyl phthalate co-treated with mono-isobutyl phthalate co-treated with monoisononylphthalate co-treated with mono-benzyl phthalate] results in increased expression of DNMT1 mRNA (PMID 35861251)
- [monoethyl phthalate co-treated with mono-(2-ethylhexyl)phthalate co-treated with monobutyl phthalate co-treated with mono-isobutyl phthalate co-treated with monoisononylphthalate co-treated with mono-benzyl phthalate] results in increased expression of DROSHA mRNA (PMID 35861251)
- [monoethyl phthalate co-treated with mono-(2-ethylhexyl)phthalate co-treated with monobutyl phthalate co-treated with mono-isobutyl phthalate co-treated with monoisononylphthalate co-treated with mono-benzyl phthalate] affects the expression of ESR1 mRNA (PMID 35861251)
- [mono(2-ethyl-5-hydroxyhexyl) phthalate co-treated with mono-(2-ethylhexyl)phthalate co-treated with mono(2-ethyl-5-oxohexyl)phthalate co-treated with 2-ethyl-5-carboxypentyl phthalate co-treated with mono-isobutyl phthalate co-treated with mono-benzyl phthalate co-treated with monobutyl phthalate metabolite co-treated with monoethyl phthalate co-treated with monobutyl phthalate] affects the expression of EXOSC1 mRNA (PMID 38992643)
- [mono(2-ethyl-5-hydroxyhexyl) phthalate co-treated with mono-isobutyl phthalate co-treated with mono-benzyl phthalate co-treated with methylparaben] results in decreased expression of EXOSC1 mRNA (PMID 38992643)
- [FLG gene polymorphism affects the susceptibility to diisobutyl phthalate] which affects the abundance of mono-isobutyl phthalate (PMID 24380925)
- [mono(2-ethyl-5-hydroxyhexyl) phthalate co-treated with mono-isobutyl phthalate co-treated with mono-benzyl phthalate co-treated with methylparaben] affects the expression of GNPDA1 mRNA (PMID 38992643)
- [mono(2-ethyl-5-hydroxyhexyl) phthalate co-treated with mono-(2-ethylhexyl)phthalate co-treated with mono(2-ethyl-5-oxohexyl)phthalate co-treated with 2-ethyl-5-carboxypentyl phthalate co-treated with mono-isobutyl phthalate co-treated with mono-benzyl phthalate co-treated with monobutyl phthalate metabolite co-treated with monoethyl phthalate co-treated with monobutyl phthalate] results in decreased expression of GORASP2 mRNA (PMID 38992643)
- [mono(2-ethyl-5-hydroxyhexyl) phthalate co-treated with mono-isobutyl phthalate co-treated with mono-benzyl phthalate co-treated with methylparaben] affects the expression of GORASP2 mRNA (PMID 38992643)
- [mono(2-ethyl-5-hydroxyhexyl) phthalate co-treated with mono-(2-ethylhexyl)phthalate co-treated with mono(2-ethyl-5-oxohexyl)phthalate co-treated with 2-ethyl-5-carboxypentyl phthalate co-treated with mono-isobutyl phthalate co-treated with mono-benzyl phthalate co-treated with monoethyl phthalate co-treated with monobutyl phthalate] affects the expression of IFI6 mRNA (PMID 37160244)
- [monoethyl phthalate co-treated with mono-(2-ethylhexyl)phthalate co-treated with monobutyl phthalate co-treated with mono-isobutyl phthalate co-treated with monoisononylphthalate co-treated with mono-benzyl phthalate] results in increased expression of MIR141 mRNA (PMID 35861251)
- [monoethyl phthalate co-treated with mono-(2-ethylhexyl)phthalate co-treated with monobutyl phthalate co-treated with mono-isobutyl phthalate co-treated with monoisononylphthalate co-treated with mono-benzyl phthalate] affects the expression of MIR184 mRNA (PMID 35861251)
- [monoethyl phthalate co-treated with mono-(2-ethylhexyl)phthalate co-treated with monobutyl phthalate co-treated with mono-isobutyl phthalate co-treated with monoisononylphthalate co-treated with mono-benzyl phthalate] affects the expression of MKI67 mRNA (PMID 35861251)
- [mono(2-ethyl-5-hydroxyhexyl) phthalate co-treated with mono-(2-ethylhexyl)phthalate co-treated with mono(2-ethyl-5-oxohexyl)phthalate co-treated with 2-ethyl-5-carboxypentyl phthalate co-treated with mono-isobutyl phthalate co-treated with mono-benzyl phthalate co-treated with monoethyl phthalate co-treated with monobutyl phthalate] affects the expression of PFAS mRNA (PMID 37160244)
- [mono(2-ethyl-5-hydroxyhexyl) phthalate co-treated with mono-(2-ethylhexyl)phthalate co-treated with mono(2-ethyl-5-oxohexyl)phthalate co-treated with 2-ethyl-5-carboxypentyl phthalate co-treated with mono-isobutyl phthalate co-treated with mono-benzyl phthalate co-treated with monobutyl phthalate metabolite co-treated with monoethyl phthalate co-treated with monobutyl phthalate] affects the expression of RNR2 mRNA (PMID 38992643)
- [mono(2-ethyl-5-hydroxyhexyl) phthalate co-treated with mono-isobutyl phthalate co-treated with mono-benzyl phthalate co-treated with methylparaben] affects the expression of RNR2 mRNA (PMID 38992643)
- [monoethyl phthalate co-treated with mono-(2-ethylhexyl)phthalate co-treated with monobutyl phthalate co-treated with mono-isobutyl phthalate co-treated with monoisononylphthalate co-treated with mono-benzyl phthalate] results in increased expression of SOD1 mRNA (PMID 35861251)
- [mono(2-ethyl-5-hydroxyhexyl) phthalate co-treated with mono-(2-ethylhexyl)phthalate co-treated with mono(2-ethyl-5-oxohexyl)phthalate co-treated with 2-ethyl-5-carboxypentyl phthalate co-treated with mono-isobutyl phthalate co-treated with mono-benzyl phthalate co-treated with monoethyl phthalate co-treated with monobutyl phthalate] affects the expression of SPRY4-AS1 mRNA (PMID 37160244)
- [mono(2-ethyl-5-hydroxyhexyl) phthalate co-treated with mono-(2-ethylhexyl)phthalate co-treated with mono(2-ethyl-5-oxohexyl)phthalate co-treated with 2-ethyl-5-carboxypentyl phthalate co-treated with mono-isobutyl phthalate co-treated with mono-benzyl phthalate co-treated with monobutyl phthalate metabolite co-treated with monoethyl phthalate co-treated with monobutyl phthalate] results in decreased expression of TP53I13 mRNA (PMID 38992643)
- [mono(2-ethyl-5-hydroxyhexyl) phthalate co-treated with mono-isobutyl phthalate co-treated with mono-benzyl phthalate co-treated with methylparaben] results in increased expression of TP53I13 mRNA (PMID 38992643)
- [diisobutyl phthalate results in increased abundance of mono-isobutyl phthalate] which results in decreased secretion of TSHB protein (PMID 29734584)

Effects on cell and tissue processes:
- mono-isobutyl phthalate affects adipose tissue development, in Adipose Tissue (PMID 31275917)
- [mono-isobutyl phthalate affects ceramide metabolic process] which affects the abundance of Ceramides, in Plasma (PMID 35075242)
- [mono-isobutyl phthalate affects fatty acid metabolic process] which affects the abundance of Fatty Acids, Nonesterified, in Plasma (PMID 35075242)
- mono-isobutyl phthalate affects glucose metabolic process, in Blood (PMID 25726127)
- mono-isobutyl phthalate results in decreased learning or memory, in Brain (PMID 25493564)
- [monoethyl phthalate co-treated with mono-(2-ethylhexyl)phthalate co-treated with monobutyl phthalate co-treated with mono-isobutyl phthalate co-treated with monoisononylphthalate co-treated with mono-benzyl phthalate] results in increased negative regulation of cellular metabolic process, in Prostate, Epithelial Cells, Cell Line, Tumor (PMID 35861251)
- [monoethyl phthalate co-treated with mono-(2-ethylhexyl)phthalate co-treated with monobutyl phthalate co-treated with mono-isobutyl phthalate co-treated with monoisononylphthalate co-treated with mono-benzyl phthalate] results in increased negative regulation of cellular metabolic process, in Prostate, Epithelial Cells, Cell Line, Transformed (PMID 35861251)
- [[diisobutyl phthalate results in increased abundance of mono-isobutyl phthalate] which results in increased negative regulation of thyroid-stimulating hormone secretion] which results in decreased secretion of TSHB protein, in Serum (PMID 29734584)
- [monoethyl phthalate co-treated with mono-(2-ethylhexyl)phthalate co-treated with monobutyl phthalate co-treated with mono-isobutyl phthalate co-treated with monoisononylphthalate co-treated with mono-benzyl phthalate] results in increased positive regulation of cell migration, in Prostate, Epithelial Cells, Cell Line, Tumor (PMID 35861251)
- [monoethyl phthalate co-treated with mono-(2-ethylhexyl)phthalate co-treated with monobutyl phthalate co-treated with mono-isobutyl phthalate co-treated with monoisononylphthalate co-treated with mono-benzyl phthalate] results in increased positive regulation of cell migration, in Prostate, Epithelial Cells, Cell Line, Transformed (PMID 35861251)
- [[diisobutyl phthalate results in increased abundance of mono-isobutyl phthalate] which results in increased positive regulation of thyroid hormone generation] which results in increased abundance of Thyroxine, in Serum (PMID 29734584)
- [diisononyl phthalate results in increased abundance of mono-isobutyl phthalate] which affects regulation of ncRNA transcription, in Semen, Extracellular Vesicles (PMID 37003585)
- mono-isobutyl phthalate affects social behavior (PMID 27527835)
- [mono-isobutyl phthalate results in decreased testosterone secretion] which results in decreased abundance of Testosterone, in Serum (PMID 24945889)
- [[Phthalic Acids results in increased abundance of mono-isobutyl phthalate] which results in increased thyroid hormone generation] which results in increased secretion of Triiodothyronine, in Serum (PMID 31093596)
- [mono-isobutyl phthalate affects triglyceride metabolic process] which affects the abundance of Triglycerides, in Plasma (PMID 35075242)
